DOCK3: pathway-derived functional interactions
Reactome functional interaction network. Organism: Homo sapiens.

DOCK3 acts on [catalysis] RAC1.
DOCK3 is functionally linked, without direction, to [same complex, shared input] BDNF, FYN, NTRK2, RHOG.